Organism: Sordaria macrospora (strain ATCC MYA-333 / DSM 997 / K(L3346) / K-hell)

Sub-pathway: all-trans-phytoene from geranylgeranyl diphosphate
Step 1 of 1: Bifunctional lycopene cyclase/phytoene synthase, gene SMAC_01277, UniProt D1Z4K7, EC 5.5.1.19, 2.5.1.32
  all-trans-lycopene = gamma-carotene [RHEA:32219]
  gamma-carotene = all-trans-beta-carotene [RHEA:32239]
  2 (2E,6E,10E)-geranylgeranyl diphosphate => 15-cis-phytoene + 2 diphosphate [RHEA:34475]
  2 (2E,6E,10E)-geranylgeranyl diphosphate => (1R,2R,3R)-prephytoene diphosphate + diphosphate [RHEA:22296]
  (1R,2R,3R)-prephytoene diphosphate => 15-cis-phytoene + diphosphate [RHEA:34479]
  Location: Membrane; Multi-pass membrane protein
  Evidence for the pathway: by similarity

Pathway: phytoene biosynthesis (carotenoid biosynthesis) in Sordaria macrospora (strain ATCC MYA-333 / DSM 997 / K(L3346) / K-hell).
